Class: transporter

Ligands:
compound 8ay [PMID: 29589443] (inhibitor, inhibition; pIC50 6.8; rat; PMID 29589443)
compound E3 (inhibitor, inhibition; pIC50 7.7; human; PMID 40299675, 40523902)

Target: Kidney urea transporter
Family: SLC14 family of facilitative urea transporters
Genes: human SLC14A2; mouse Slc14a2; rat Slc14a2